T-box(Thr) regulon
Lactobacillus johnsonii NCC 533, RegPrecise 3

Biological process: Amino acid metabolism
Effector: Thr-tRNA
Regulator family: RF00230
Regulog: T-box(Thr) - Lactobacillaceae
Regulator type: RNA regulatory element
Size: 1 genes in 1 operons
Method: comparative genomics reconstruction; positions are relative to the first gene's start codon

Regulated operons:
- thrS. Element: AAAGTCAATGAAAGA... at -238 (score 40.3). Genes: thrS (LJ1645): Threonyl-tRNA synthetase (EC 6.1.1.3).
